Lactaldehyde (cpd03571) in ModelSEED biochemistry

formula C3H6O2, charge 0, mass 74.0; SMILES CC(=O)CO; InChIKey XLSMFKSTNGKWQX-UHFFFAOYSA-N

Synonyms: 2-Hydroxypropanal; 2-Hydroxypropionaldehyde

KEGG C05999

Formed in:
- Glycerol => H2O + Lactaldehyde (rxn00769, EC 4.2.1.30)
- NADP + 1,2-Propanediol <=> NADPH + H+ + Lactaldehyde (rxn01879, EC 1.1.1.21)
Consumed in:
- NAD + Lactaldehyde <=> NADH + H+ + 2-Oxopropanal (rxn01835, EC 1.1.1.21)
- NADP + Lactaldehyde <=> NADPH + H+ + 2-Oxopropanal (rxn04937, EC 1.1.1.283)